Tyrosine metabolism ( Tyrosine metabolism )
Source: INOH, through Pathway Commons. Organism: Homo sapiens.
Pathway Commons derived these pairs by rule from the database's reactions. Any PMIDs belong to those reactions, and may not test the pair. Where INOH names a whole class, such as kinases, every member is listed, tested or not.

Relations between its molecules:
5,6,7,8-Tetrahydro-biopterin is consumed under control of TH.
S-Adenosyl-L-methionine is consumed under control of COMT, PNMT.
4-Hydroxy-phenyl-pyruvic acid is consumed under control of HPD.
2,5-Dihydroxy-phenyl-acetic acid is consumed under control of HGD.
4-Maleyl-acetoacetic acid is consumed under control of GSTZ1.
3,4-Dihydroxy-phenyl-acetic acid is consumed under control of COMT.
4-Fumaryl-acetoacetic acid is consumed under control of FAH.
L-Ascorbic acid is consumed under control of DBH.
tyramine is consumed under control of AOC1, AOC3, TYR; AOC2 [PMID 17400359, 19588076]; MAOA [PMID 10647887, 21405131]; MAOB [PMID 4016087].
L-dopa is consumed under control of DDC.
3-methoxytyramine is consumed under control of MAOA [PMID 4398930, 8515683, 10867119]; MAOB [PMID 10867119].
L-tyrosine is consumed under control of DDC, TH.
dopamine is consumed under control of COMT [PMID 11160877]; DBH; MAOA [PMID 26721607]; MAOB [PMID 26721607, 30036687].
(R)-noradrenaline is consumed under control of COMT [PMID 11160877]; MAOA [PMID 10647887, 18361446, 21405131]; MAOB, PNMT.
3,4-dihydroxymandelic acid is consumed under control of COMT [PMID 11160877].
(R)-adrenaline is consumed under control of COMT [PMID 10064789, 11160877].
L-Normetanephrine is consumed under control of MAOA, MAOB [PMID 8920635, 9653080, 15035803].
5,6,7,8-Tetrahydro-biopterin is used to produce (6R)-L-erythro-6,7-dihydrobiopterin, L-dopa.
S-Adenosyl-L-methionine is used to produce (R)-adrenaline, 3-Methoxy-4-hydroxy-mandelic acid, 3-methoxytyramine, L-Metanephrine, L-Normetanephrine, S-Adenosyl-L-homocysteine, homovanillic acid.
4-Hydroxy-phenyl-pyruvic acid is used to produce 2,5-Dihydroxy-phenyl-acetic acid.
2,5-Dihydroxy-phenyl-acetic acid is used to produce 4-Maleyl-acetoacetic acid.
4-Maleyl-acetoacetic acid is used to produce 4-Fumaryl-acetoacetic acid.
3,4-Dihydroxy-phenyl-acetic acid is used to produce S-Adenosyl-L-homocysteine, homovanillic acid.
4-Fumaryl-acetoacetic acid is used to produce Acetoacetic acid, Fumaric acid.
L-Ascorbic acid is used to produce (R)-noradrenaline, L-dehydroascorbic acid.
tyramine is used to produce (4-hydroxyphenyl)acetaldehyde, ammonia, hydrogen peroxide [PMID 4016087, 17400359, 19588076]; dopamine.
L-dopa is used to produce dopamine.
3-methoxytyramine is used to produce ammonia [PMID 4398930, 8515683]; hydrogen peroxide [PMID 4398930, 8515683, 10867119]; (4-hydroxy-3-methoxyphenyl)acetaldehyde [PMID 10867119].
L-tyrosine is used to produce (6R)-L-erythro-6,7-dihydrobiopterin, tyramine; L-dopa [PMID 5294951, 9920892, 10727395].
dopamine is used to produce (R)-noradrenaline, 3,4-dihydroxyphenylacetaldehyde, 3-methoxytyramine, L-dehydroascorbic acid, S-Adenosyl-L-homocysteine, ammonia, hydrogen peroxide.
(R)-noradrenaline is used to produce (R)-adrenaline, 3,4-dihydroxymandelaldehyde, L-Normetanephrine, S-Adenosyl-L-homocysteine, ammonia, hydrogen peroxide.
3,4-dihydroxymandelic acid is used to produce 3-Methoxy-4-hydroxy-mandelic acid, S-Adenosyl-L-homocysteine.
(R)-adrenaline is used to produce L-Metanephrine, S-Adenosyl-L-homocysteine.
L-Normetanephrine is used to produce ammonia; 3-methoxy-4-hydroxyphenylglycolaldehyde, hydrogen peroxide [PMID 8920635, 9653080, 15035803].
AOC1 controls production of (4-hydroxyphenyl)acetaldehyde; ammonia [PMID 19764817]; hydrogen peroxide [PMID 2051998, 3111885, 7040832, 8144586, 8920635, 9119395 and 11 more].
AOC2 controls production of (4-hydroxyphenyl)acetaldehyde [PMID 8255365, 11336106, 14697899, 17400359, 19588076]; ammonia [PMID 17400359, 19588076]; hydrogen peroxide [PMID 4156831, 8255365, 8920635, 9653080, 9924972, 10389141 and 7 more].
AOC3 controls production of (4-hydroxyphenyl)acetaldehyde [PMID 8255365, 11336106, 14697899]; ammonia [PMID 9653080, 16081681, 17400359, 19588076]; hydrogen peroxide [PMID 2051998, 3111885, 4156831, 7040832, 8255365, 8920635 and 19 more].
COMT controls production of 3-Methoxy-4-hydroxy-mandelic acid, L-Metanephrine, L-Normetanephrine, S-Adenosyl-L-homocysteine; 3-methoxytyramine [PMID 1847521, 7057187, 10581325, 18794526, 18953341, 20976142]; homovanillic acid [PMID 1847521, 13416264].
DBH controls production of (R)-noradrenaline, L-dehydroascorbic acid.
DDC controls production of dopamine, tyramine.
FAH controls production of Acetoacetic acid, Fumaric acid.
GSTZ1 controls production of 4-Fumaryl-acetoacetic acid.
HGD controls production of 4-Maleyl-acetoacetic acid.
HPD controls production of 2,5-Dihydroxy-phenyl-acetic acid.
MAOA controls production of (4-hydroxyphenyl)acetaldehyde [PMID 8255365, 11336106, 14697899]; ammonia [PMID 4398930, 6408492, 8211186, 8515683]; hydrogen peroxide [PMID 2764901, 3996536, 4156831, 4398930, 6408492, 8211186 and 12 more]; 3,4-dihydroxymandelaldehyde [PMID 8211186, 8920635, 9653080, 15035803]; 3-methoxy-4-hydroxyphenylglycolaldehyde [PMID 3996536, 8920635, 9653080, 15035803]; 3,4-dihydroxyphenylacetaldehyde [PMID 8920635, 9653080, 11812236, 15035803]; (4-hydroxy-3-methoxyphenyl)acetaldehyde [PMID 10867119].
MAOB controls production of (4-hydroxyphenyl)acetaldehyde [PMID 4016087, 8255365, 11336106, 14697899]; ammonia [PMID 4016087, 6788990]; hydrogen peroxide [PMID 3996536, 4016087, 4156831, 6788990, 8255365, 8920635 and 9 more]; 3,4-dihydroxymandelaldehyde [PMID 8920635, 9653080, 15035803]; 3-methoxy-4-hydroxyphenylglycolaldehyde [PMID 3996536, 8920635, 9653080, 15035803]; 3,4-dihydroxyphenylacetaldehyde [PMID 8920635, 9653080, 15035803, 16402116]; (4-hydroxy-3-methoxyphenyl)acetaldehyde [PMID 10867119].
PNMT controls production of (R)-adrenaline, S-Adenosyl-L-homocysteine.
TH controls production of (6R)-L-erythro-6,7-dihydrobiopterin, L-dopa.
TYR controls production of dopamine.
5,6,7,8-Tetrahydro-biopterin reacts with L-tyrosine.
S-Adenosyl-L-methionine reacts with (R)-adrenaline, (R)-noradrenaline, 3,4-Dihydroxy-phenyl-acetic acid, 3,4-dihydroxymandelic acid, dopamine.
3,4-Dihydroxy-phenyl-acetic acid reacts with S-Adenosyl-L-methionine.
L-Ascorbic acid reacts with dopamine.
S-Adenosyl-L-methionine reacts with (R)-adrenaline, (R)-noradrenaline, 3,4-dihydroxymandelic acid, dopamine.

Genes (15): AOC1, AOC2, AOC3, COMT, DBH, DDC, FAH, GSTZ1, HGD, HPD, MAOA, MAOB, PNMT, TH, TYR
Small molecules (32): (4-hydroxy-3-methoxyphenyl)acetaldehyde; (4-hydroxyphenyl)acetaldehyde; (6R)-L-erythro-6,7-dihydrobiopterin; (R)-adrenaline; (R)-noradrenaline; 2,5-Dihydroxy-phenyl-acetic acid; 3,4-Dihydroxy-phenyl-acetic acid; 3,4-dihydroxymandelaldehyde; 3,4-dihydroxymandelic acid; 3,4-dihydroxyphenylacetaldehyde; 3-Methoxy-4-hydroxy-mandelic acid; 3-methoxy-4-hydroxyphenylglycolaldehyde; 3-methoxytyramine; 4-Fumaryl-acetoacetic acid; 4-Hydroxy-phenyl-pyruvic acid; 4-Maleyl-acetoacetic acid; 5,6,7,8-Tetrahydro-biopterin; Acetoacetic acid; Fumaric acid; L-Ascorbic acid; L-Metanephrine; L-Normetanephrine; L-dehydroascorbic acid; L-dopa; L-tyrosine; S-Adenosyl-L-homocysteine; S-Adenosyl-L-methionine; ammonia; dopamine; homovanillic acid; hydrogen peroxide; tyramine